References for The Synthetic alpha-Helical Nanopore Reactor (SHNR) Family (TC 2.D.2)
============================================================

Das, A.D., V. K, S.D. S, and K.R. Mahendran. (2023). Synthetic α-Helical Nanopore Reactor for Chemical Sensing. JACS Au 3: 2467-2477.